microRNA: hsa-miR-146b-5p
Species: Homo sapiens
Database: miRTarBase
Content: experimentally tested microRNA to target interactions; genes are those of the organism named

Repressed targets with strong evidence (26):
- A2M (alpha-2-macroglobulin): Luciferase reporter assay, Western blotting, qRT-PCR, ELISA; PMID 31422941
- BAG1 (BAG cochaperone 1): Luciferase reporter assay, Microarray, qRT-PCR, Western blotting; Luciferase reporter assay, Microarray, qRT-PCR, Western blotting (site UGAGAACU); PMID 33084403
- BTG2 (BTG anti-proliferation factor 2): Luciferase reporter assay, qRT-PCR, Western blotting; PMID 33844600
- EGFR (epidermal growth factor receptor): Luciferase reporter assay, qRT-PCR, Western blot; PMID 25760482
- ERBB4 (erb-b2 receptor tyrosine kinase 4): Luciferase reporter assay; PMID 27400799
- HNRNPD (heterogeneous nuclear ribonucleoprotein D): Luciferase reporter assay, Western blot (site cugaagguuuAAUUCUGAGUUCUCA); PMID 25261470
- IL6 (interleukin 6): Luciferase reporter assay, qRT-PCR, Western blot; PMID 26338965
- IRAK1 (interleukin 1 receptor associated kinase 1): Luciferase reporter assay, Microarray, Northern blot, qRT-PCR (site CCCCCAAAUCCGGAAGUCAAAGUUCUCA, UUCUCAUGGUCAGAAGUUCUCA); Luciferase reporter assay, qRT-PCR, Western blot; Luciferase reporter assay, qRT-PCR, Western blot (site AGUUCUCA); PMID 16885212, 23680172, 27533309
- KIT (KIT proto-oncogene, receptor tyrosine kinase): Northern blot, qRT-PCR, Western blot; PMID 16365291
- MALAT1 (metastasis associated lung adenocarcinoma transcript 1): Luciferase reporter assay, qRT-PCR, Western blot; PMID 28404923
- MMP16 (matrix metallopeptidase 16): Luciferase reporter assay, qRT-PCR, Western blot (site AGCUGUUCUCA, UACCUAUUGCAUGUCCACCAUAGUUCUCA); Luciferase reporter assay, qRT-PCR, Western blot (site UUGCAUGUCCACCAUAGUUCUCA , UUGCAUGUCCACCAUUGAUGUCA ); Immunohistochemistry, In situ hybridization, Luciferase reporter assay, qRT-PCR, Western blot (site UCGUUUUAUACAGCUGUUCUCAGCUAUG, UUGCAUGUCCACCAUAGUUCUCAAAGGG); PMID 19265686, 21823013, 23796692
- NFKB1 (nuclear factor kappa B subunit 1): Luciferase reporter assay; PMID 18504431
- NOLC1 (nucleolar and coiled-body phosphoprotein 1): Luciferase reporter assay, Western blotting; PMID 33278308
- NUMB (NUMB endocytic adaptor protein): Luciferase reporter assay, Western blotting (site UAGAAUAUUUUAAAUAGUUCUCA); PMID 32346414
- PAX8 (paired box 8): Luciferase reporter assay, qRT-PCR, Western blot; PMID 26282166
- PDGFRA (platelet derived growth factor receptor alpha): Chip, Flow cytometry, Luciferase reporter assay, Northern blot, QRTPCR, Western blot (site CUCUUAAGUCCUAAAAGUUCUCA); PMID 24982425
- RARB (retinoic acid receptor beta): Luciferase reporter assay, qRT-PCR, Western blot (site U-AGUUCUC); Immunohistochemistry (IHC), Luciferase reporter assay, qRT-PCR, Western blotting (site AAGUGUCAGUUUCUUAGUUCUCA); PMID 27011326, 34238300
- RET (ret proto-oncogene): Luciferase reporter assay, Western blotting, qRT-PCR, in vitro cullelar assays, Immunofluorescence (site UGCUGCAACAGGUUUGUUCUCA); PMID 38844639
- RHPN2 (rhophilin Rho GTPase binding protein 2): Luciferase reporter assay, Western blotting, qRT-PCR, Flow cytometry (site UAUCUAUCUAUCUGUUCUCA); PMID 33877886
- SEMA3G (semaphorin 3G): Luciferase reporter assay, Western blotting, qRT-PCR (site AGGGAUCUGCCAUUUGUUCUCA); PMID 36882799
- SLC5A5 (solute carrier family 5 member 5): Luciferase reporter assay, qRT-PCR, Western blot; PMID 25960292
- STC1 (stanniocalcin 1): Immunofluorescence, Immunohistochemistry (IHC), Luciferase reporter assay, qRT-PCR (site UACAGAAAGAAGCAGUUCUCA); Immunofluorescence, Immunohistochemistry (IHC), Luciferase reporter assay, qRT-PCR; PMID 32996777, 32037949
- TLR4 (toll like receptor 4): Luciferase reporter assay, qRT-PCR; PMID 23798430
- TRAF6 (TNF receptor associated factor 6): Luciferase reporter assay, Microarray, Northern blot, qRT-PCR (site UGCUCUAGAAAGUUGAGUUCUCA, UGCUCUAGAAAGUUGAGAAGACA); Immunohistochemistry, In situ hybridization, Luciferase reporter assay, qRT-PCR, Western blot (site GCUUCCUUUCGCCCUGUUCUCAA, UGCUCUAGAAAGUUGAGUUCUCA); Luciferase reporter assay, Microarray, Northern blot, qRT-PCR, Other, Immunohistochemistry, In situ hybridization, Western blot (site UGCUCUAGAAAGUUGAGUUCUCA); PMID 16885212, 26320176, 33897883
- UHRF1 (ubiquitin like with PHD and ring finger domains 1): Immunohistochemistry, Luciferase reporter assay, Microarray, Western blot (site AUGUUUCUGGUGUCAAGUUCUCA, AUGUUUCUGGUGUCAUCAAGAGU); PMID 23982143
- ZNRF3 (zinc and ring finger 3): Luciferase reporter assay, qRT-PCR, Western blot (site CGAGGUGUGGGAUUGAGUUCUCU); Luciferase reporter assay, qRT-PCR (site CAUUUAUGGAAAUAUGUUCUCA, CAUUUAUGGAAAUAUCAAGAGA); PMID 26549292, 25547151

Tested and not found to be a functional target (1):
- CDKN1A (cyclin dependent kinase inhibitor 1A): Luciferase reporter assay; PMID 20101223

Weak evidence from CLASH, PMID 23622248 (13):
- AGO1 (argonaute RISC component 1)
- AKT3 (AKT serine/threonine kinase 3)
- ATAD1 (ATPase family AAA domain containing 1)
- CARD11 (caspase recruitment domain family member 11)
- CENPU (centromere protein U)
- HSPA1B (heat shock protein family A (Hsp70) member 1B)
- MT-CO1 (mitochondrially encoded cytochrome c oxidase I)
- NSFL1C (NSFL1 cofactor)
- OR8U1 (olfactory receptor family 8 subfamily U member 1)
- PLA2G4A (phospholipase A2 group IVA)
- POMT2 (protein O-mannosyltransferase 2)
- RHOA (ras homolog family member A)
- XPO4 (exportin 4)

Weak evidence from HITS-CLIP, PMID 19536157 (3):
CYBRD1, DGCR6L, MYLK

Weak evidence from HITS-CLIP, PMID 23313552 (9):
ALG10B AVL9 CDC73 EDEM3 MRPL10 MRPS30 PACS2 RGS9BP UMPS

Weak evidence from HITS-CLIP, PMID 23706177 (1):
ZNF738

Weak evidence from HITS-CLIP, PMID 23824327 (11):
CYTIP, ELP2, ENTPD5, GPM6B, HORMAD2, MDN1, MFSD6, POU3F1, TLL1, UTP15, ZNF629

Weak evidence from HITS-CLIP, PMID 27418678 (1):
NSL1

Weak evidence from Immunofluorescence, PMID 26178670 (1):
- CASR (calcium sensing receptor)

Weak evidence from Immunohistochemistry, qRT-PCR, PMID 26673617 (1):
NOVA1

Weak evidence from Microarray, qRT-PCR, PMID 22815788 (6):
CCDC6 IL1RAP IL36R MYO6 S100A12 ZNF117

Weak evidence from PAR-CLIP, PMID 20371350 (6):
BTN2A2, FANCF, LBR, LSM4, SERBP1, SERTAD2

Weak evidence from PAR-CLIP, PMID 21572407 (11):
AKAP8 ARL8A ATP13A3 CCDC83 DECR1 MOSMO PMAIP1 RUFY2 TMEM101 TMEM167A ZNF260

Weak evidence from PAR-CLIP, PMID 22012620 (3):
PLEKHG5 USP48 ZNF292

Weak evidence from PAR-CLIP, PMID 22100165 (9):
- ACTBL2 (actin beta like 2)
- ESD (esterase D)
- LIMD2 (LIM domain containing 2)
- MKRN2 (makorin ring finger protein 2)
- PARD6B (par-6 family cell polarity regulator beta)
- SERPINA4 (serpin family A member 4)
- SFRP1 (secreted frizzled related protein 1)
- ST6GAL2 (ST6 beta-galactoside alpha-2,6-sialyltransferase 2)
- TMT1A (thiol methyltransferase 1A)

Weak evidence from PAR-CLIP, PMID 22291592 (1):
CD300LB

Weak evidence from PAR-CLIP, PMID 23446348 (2):
- PPWD1 (peptidylprolyl isomerase domain and WD repeat containing 1)
- TLCD5 (TLC domain containing 5)

Weak evidence from PAR-CLIP, PMID 23592263 (16):
- ATG9A (autophagy related 9A)
- BCL7B (BAF chromatin remodeling complex subunit BCL7B)
- COPA (coat protein complex I subunit alpha)
- GRAP2 (GRB2 related adaptor protein 2)
- GXYLT2 (glucoside xylosyltransferase 2)
- HAAO (3-hydroxyanthranilate 3,4-dioxygenase)
- KCTD15 (potassium channel tetramerization domain containing 15)
- MICAL2 (microtubule associated monooxygenase, calponin and LIM domain containing 2)
- NACC1 (nucleus accumbens associated 1)
- PPP1R11 (protein phosphatase 1 regulatory inhibitor subunit 11)
- RAB2B (RAB2B, member RAS oncogene family)
- RHOBTB3 (Rho related BTB domain containing 3)
- SHCBP1 (SHC binding and spindle associated 1)
- SRPRB (SRP receptor subunit beta)
- TMEM214 (transmembrane protein 214)
- TMPRSS5 (transmembrane serine protease 5)

Weak evidence from PAR-CLIP, PMID 24398324 (2):
MBD4, SQSTM1

Weak evidence from PAR-CLIP, PMID 26701625 (4):
- BRWD1 (bromodomain and WD repeat domain containing 1)
- KDM6B (lysine demethylase 6B)
- MPP2 (MAGUK p55 scaffold protein 2)
- WSB2 (WD repeat and SOCS box containing 2)

Weak evidence from PAR-CLIP, PMID 27292025 (3):
GPRIN2, SLC10A3, MAN1C1
